Glycolysis in Caulobacter vibrioides (strain ATCC 19089 / CIP 103742 / CB 15) (Caulobacter crescentus)

Class: Carbohydrate degradation

Sub-pathway: D-glyceraldehyde 3-phosphate and glycerone phosphate from D-glucose
Step 2 of 4: Glucose-6-phosphate isomerase, gene pgi (CC_0222), UniProt Q9ABK5, EC 5.3.1.9
  alpha-D-glucose 6-phosphate = beta-D-fructose 6-phosphate [RHEA:11816]
  Location: Cytoplasm
  Evidence for the pathway: by sequence model

Sub-pathway: D-glyceraldehyde 3-phosphate from glycerone phosphate
Step 1 of 1: Triosephosphate isomerase, gene tpiA (CC_1893), UniProt Q9A733, EC 5.3.1.1
  D-glyceraldehyde 3-phosphate = dihydroxyacetone phosphate [RHEA:18585]
  Location: Cytoplasm
  Evidence for the pathway: by sequence model

Sub-pathway: pyruvate from D-glyceraldehyde 3-phosphate
Step 2 of 5: Phosphoglycerate kinase, gene pgk (CC_3249), UniProt Q9A3F5, EC 2.7.2.3
  (2R)-3-phosphoglycerate + ATP = (2R)-3-phospho-glyceroyl phosphate + ADP [RHEA:14801]
  Location: Cytoplasm
  Evidence for the pathway: by sequence model
Step 3 of 5: 2,3-bisphosphoglycerate-dependent phosphoglycerate mutase, gene gpmA (CC_2261), UniProt Q9A634, EC 5.4.2.11
  (2R)-2-phosphoglycerate = (2R)-3-phosphoglycerate [RHEA:15901]
  Function: Catalyzes the interconversion of 2-phosphoglycerate and 3-phosphoglycerate.
  Evidence for the pathway: by sequence model
Step 4 of 5: Enolase, gene eno (CC_1724), UniProt Q9A7J9, EC 4.2.1.11
  (2R)-2-phosphoglycerate = phosphoenolpyruvate + H2O [RHEA:10164]
  Cofactors: Mg(2+)
  Location: Cytoplasm. Secreted. Cell surface
  Evidence for the pathway: by sequence model
